thiarsahydroxy-[arsenate reductase] (cpd45343) in ModelSEED biochemistry

formula C3H5AsNO4R2S, charge -1; SMILES *N[C@@H](CS[As](=O)([O-])O)C(*)=O

MetaCyc Thiarsahydroxy-ArsC

Formed in:
- Arsenate + L-Cysteine-Desulfurases <=> H2O + thiarsahydroxy-[arsenate reductase] (rxn59869)
Consumed in:
- GSH + thiarsahydroxy-[arsenate reductase] <=> H2O + S-glutathionyl-thiarsahydroxy-[arsenate reductase] (rxn60636)